Pathway figure: The TOR signaling pathway regulates global translation
Paper: Recent Discoveries on the Role of TOR (Target of Rapamycin) Signaling in Translation in Plants. Mikhail Schepetilnikov, et al. Plant Physiol. 2018 Feb;176(2):1095-1105. PMC5813564, F1

Caption: The TOR signaling pathway regulates global translation. The TOR complex integrates plethora of metabolic pathways and environmental signals to drive the global translational rates in photosynthetic organisms.
